Type: synthetic organic

Targets:
δ receptor [OPRD1] (agonist, full agonist; pKi 9.3; human; PMID 9686407, 1313812)
κ receptor [OPRK1] (antagonist; pKd 9.1; human; PMID 7624359, 1313812)
μ receptor [Oprm1] (antagonist; pKd 10.1; mouse; PMID 8114680)

Ligand: [3H]diprenorphine